Inhibition of Plxna2
Key event 1885, AOP-Wiki

Level of organisation: Molecular
Cell type: cell
Organ: optic vesicle
Upstream events: Inhibition of Fyna
Downstream events: Overexpression of rasl11b
Taxa (evidence): zebrafish (high)
Life stages: Larvae (high)
Sex: Unspecific (high)

Part of:
- Inhibition of Fyna leading to increased mortality via decreased eye size (Microphthalmos) (AOP 399, as key event)

How it works:
Plexins (Plxns) are the receptors encoded by the members of the plexin gene family. They are primary transducers of vertebrate semaphorin (Sema) signals. The vertebrate plexins are subdivided into four subfamilies comprising four type A plexins, three type B plexins, plexin C1 (PlEXC1) and plexin D1(Neufeld & Kessler, 2008; Tamagnone et al., 1999). The plexins are transmembrane receptors distinguished by the presence of a split gTPase-activating (gAP) cytoplasmic domain (Oinuma et al., 2004). Semaphorins are members of a large gene family of secreted and membrane-anchored proteins. There are eight subclasses of Semas. Semas 1 and 2 are found in invertebrates, 3–7 are found in vertebrates, and Sema V is found in the genome of non-neurotropic DNA viruses. They were initially characterized as axon guidance factors and are divided into eight subfamilies. The receptors belonging to the plexin family function as semaphorin receptors (Neufeld & Kessler, 2008). Semas were initially discovered with respect to their role as repulsive guidance cues for migrating axons, although it is now appreciated that they have much broader roles in development. Semas and Plxns have tissue-specific expression patterns, and many Semas can signal through multiple Plxn family members (Luo et al., 1993).
Plxna2 is predicted to have semaphorin receptor activity. Involved in optic vesicle formation, predicted to localize to integral component of plasma membrane and semaphorin receptor complex. Is expressed in several structures, including brain; hatching gland; olfactory field; optic vesicle; and retina and is critical to zebrafish eye development. Orthologous to human PLXNA2 (plexin A2)(ZFIN Gene: Plxna2, n.d.).
Sema-Plxn signaling regulates cellular processes such as cytoskeletal dynamics, proliferation, and differentiation. However, the receptor-proximal signaling mechanisms driving Sema-Plxn signal transduction are only partially understood. Plxn tyrosine phosphorylation is thought to play an important role in these signaling events as receptor and nonreceptor tyrosine kinases have been shown to interact with Plxn receptors (St. Clair et al., 2018). Phosphorylation is one of the fundamental mechanisms of cell signaling and regulation of cell growth, proliferation, differentiation, metabolism, neural function, etc. (Hanrs & Hunter, 1995; Johnson & Lewis, 2010; Mellado et al., 2001). Tyrosine phosphorylation is a pivotal post-translational protein modification that regulates intracellular signalling. Therefore, phosphorylation of tyrosines in the intracellular domain of plex-ins could determine or modify their interactions with additional signal transducers (Franco & Luca Tamagnone, 2008).

How it is measured or detected:
Phosphorylation changes of Plxna2 tyrosine can be detected directly using western blot and indirectly by using ELISA method to measure Plxna2 activity. There are several antibodies available commercially.
In (St. Clair et al., 2018) study, Fyn kinase dependent phosphorylation of plxna2 was measured with western blotting using α-Fyn (rabbit mAb), α-Flag M2 (mouse mAb), α-phosphotyrosine 4G10 (mouse mAb), and α-Src pY416 (rabbit mAb). The following secondary antibodies were used: α-rabbit-HRP (goat IgG), α-mouse-HRP (goat IgG), or for immunoprecipitation samples, α-mouse- HRP Light Chain Specific (goat IgG) .

Taxonomic applicability:
Key event described here has been primarily established in zebrafish models (Emerson et al., 2017; St. Clair et al., 2018).

References:
Emerson, S. E., St. Clair, R. M., Waldron, A. L., Bruno, S. R., Duong, A., Driscoll, H. E., Ballif, B. A., McFarlane, S., & Ebert, A. M. (2017). Identification of target genes downstream of semaphorin6A/PlexinA2 signaling in zebrafish. Developmental Dynamics, 246(7), 539–549. https://doi.org/10.1002/dvdy.24512
Franco, M., & Luca Tamagnone, &. (2008). review Tyrosine phosphorylation in semaphorin signalling: shifting into overdrive. EMBO Reports, 9, 865–871. https://doi.org/10.1038/embor.2008.139
Hanrs, S. K., & Hunter, T. (1995). The eukaryotic protein kinase superfamily: idnase. (catalytic) domam structure and classification. https://doi.org/10.1096/fasebj.9.8.7768349
Johnson, L. N., & Lewis, R. J. (2010). ChemInform Abstract: Structural Basis for Control by Phosphorylation. ChemInform, 32(40), no--no. https://doi.org/10.1002/chin.200140284
Luo, Y., Raible, D., & Raper, J. A. (1993). Collapsin : A Protein in Brain That Induces the Collapse and Paralysis of Neuronal Growth Cones. 75(1984), 217–227.
Mellado, M., Rodríguez-Frade, J. M., Mañes, S., & Martínez-A., C. (2001). Chemokine signaling and functional responses: The role of receptor dimerization and TK pathway activation. Annual Review of Immunology, 19, 397–421. https://doi.org/10.1146/annurev.immunol.19.1.397
Neufeld, G., & Kessler, O. (2008). The semaphorins: Versatile regulators of tumour progression and tumour angiogenesis. Nature Reviews Cancer, 8(8), 632–645. https://doi.org/10.1038/nrc2404
Oinuma, I., Ishikawa, Y., Katoh, H., & Negishi, M. (2004). The Semaphorin 4D receptor Plexin-B1 is a GTPase activating protein for R-Ras. Science, 305(5685), 862–865. https://doi.org/10.1126/science.1097545
St. Clair, R. M., Emerson, S. E., D’Elia, K. P., Marion, W. E., Schmoker, A. M., Ebert, A. M., & Ballif, B. A. (2018). Fyn-dependent phosphorylation of PlexinA1 and PlexinA2 at conserved tyrosines is essential for zebrafish eye development. FEBS Journal, 285(1), 72–86. https://doi.org/10.1111/febs.14313
Tamagnone, L., Artigiani, S., Chen, H., He, Z., Ming, G. L., Song, H. J., Chedotal, A., Winberg, M. L., Goodman, C. S., Poo, M. M., Tessier-Lavigne, M., & Comoglio, P. M. (1999). Plexins are a large family of receptors for transmembrane, secreted, and GPI-anchored semaphorins in vertebrates. Cell, 99(1), 71–80. https://doi.org/10.1016/S0092-8674(00)80063-X
ZFIN Gene: plxna2. (n.d.). Retrieved March 15, 2021, from http://zfin.org/ZDB-GENE-090311-6